Role of Calcineurin-dependent NFAT signaling in lymphocytes
Source: NCI Pathway Interaction Database, through Pathway Commons. Organism: Homo sapiens.
Genes (51): AKAP5, BAD, BAX, BCL2, BCL2L1, CABIN1, CALM1, CALM2, CALM3, CAMK4, CASP3, CREBBP, CSNK1A1, CSNK2A1, EP300, FKBP1A, FKBP8, GSK3B, KPNA2, KPNB1, MAP3K1, MAP3K8, MAPK14, MAPK3, MAPK8, MAPK9, MEF2D, NFATC1, NFATC2, NFATC3, NR4A1, NUP214, PIM1, PRKACA, PRKCA, PRKCB, PRKCD, PRKCE, PRKCG, PRKCH, PRKCQ, PRKCZ, RAN, SFN, XPO1, YWHAB, YWHAE, YWHAG, YWHAH, YWHAQ, YWHAZ
Small molecules (2): Ca ++; tacrolimus (anhydrous)
The pairs below are inferred automatically from reactions and complexes. Any citations are for those, not for the pair itself.

Binary relations derived from the pathway's reactions:
Ca ++ affects BAD, CABIN1, CAMK4, FKBP8, MEF2D, SFN, YWHAB, YWHAE, YWHAG, YWHAH, YWHAQ, YWHAZ; CALM1 [PMID 9852580, 15381065, 15628869]; CALM2, CALM3 [PMID 9852580]; CSNK1A1 [PMID 9630228, 15121840]; FKBP1A [PMID 1715244]; NFATC1 [PMID 1377362, 1715516, 12021260, 12351631]; NFATC2 [PMID 1377362, 1715516, 7543780, 7608202, 10788511, 11030334 and 3 more]; NFATC3 [PMID 1377362, 1715516, 8684469, 9630228, 12021260].
tacrolimus (anhydrous) affects FKBP1A.
CALM1 changes the state of CSNK1A1 [PMID 15121840]; MAPK8 [PMID 10652349, 10866678]; MAPK9 [PMID 9374467]; NFATC1 [PMID 8631904, 8799126, 10652349, 10860980, 10866678, 11030334 and 8 more]; NFATC2 [PMID 1377362, 1715516, 7543780, 8631904, 8799126, 10860980 and 5 more]; NFATC3 [PMID 8631904, 8684469, 8799126, 9374467, 10860980, 11030334 and 3 more].
Each of CALM2, CALM3 changes the state of CSNK1A1 [PMID 15121840]; MAPK8 [PMID 10652349, 10866678]; MAPK9 [PMID 9374467]; NFATC2 [PMID 1377362, 1715516, 7543780, 11030334, 12021260, 15121840].
Each of KPNA2, KPNB1 changes the state of NFATC1, NFATC2 [PMID 9834092, 16141075].
MAP3K1 changes the state of CSNK1A1 [PMID 9630228].
MAP3K8 changes the state of NFATC2 [PMID 11356833].
Each of NUP214, RAN, XPO1 changes the state of NFATC1 [PMID 9072970, 9585406, 16943420]; NFATC2 [PMID 16943420].
PRKCQ changes the state of CALM1, CALM2, CALM3 [PMID 1883394, 8125934, 9846481, 10677043, 11287959, 11972023 and 13 more]; CSNK1A1, NFATC3 [PMID 1883394, 8125934, 9630228, 9846481, 10677043, 11287959 and 11 more]; FKBP1A [PMID 1715244, 1883394, 8125934, 9846481, 10677043, 11287959 and 11 more]; NFATC2 [PMID 1883394, 8125934, 9846481, 10677043, 10788511, 11030334 and 14 more].
Each of CALM1, CALM2, CALM3 controls phosphorylation of NFATC1 [PMID 12021260, 12351631]; NFATC2 [PMID 1377362, 1715516, 11030334, 12021260, 15121840]; NFATC3 [PMID 8684469, 12021260].
CASP3 controls phosphorylation of NFATC2 [PMID 16455648].
Each of CSNK1A1, MAPK14 controls phosphorylation of NFATC2 [PMID 10788511, 11030334, 15121840].
CSNK2A1 controls phosphorylation of NFATC1 [PMID 10652349].
GSK3B controls phosphorylation of NFATC1 [PMID 9072970, 12351631]; NFATC2 [PMID 10788511, 11030334, 15121840].
MAP3K1 controls phosphorylation of NFATC3 [PMID 9630228].
MAPK8 controls phosphorylation of NFATC2 [PMID 15743762].
PIM1 controls phosphorylation of NFATC1 [PMID 9072970, 11823475, 12351631, 21552520, 23749302, 24719451 and 6 more].
PRKACA controls phosphorylation of NFATC1 [PMID 9072970, 12351631, 23749302, 24719451, 25850435, 27251275 and 1 more]; NFATC2 [PMID 10788511, 11030334, 15121840].
Each of PRKCA, PRKCB, PRKCD, PRKCE, PRKCG, PRKCH, PRKCQ controls phosphorylation of CABIN1 [PMID 9655484].
PRKCZ controls phosphorylation of NFATC1, NFATC2, NFATC3 [PMID 12021260].
Each of CALM1, CALM2, CALM3 controls transport of NFATC1 [PMID 12021260]; NFATC2 [PMID 1377362, 1715516, 11030334, 12021260, 15121840]; NFATC3 [PMID 8684469, 12021260].
Each of KPNA2, KPNB1 controls transport of NFATC1, NFATC2 [PMID 9834092, 16141075].
Each of NUP214, RAN, XPO1 controls transport of NFATC1 [PMID 9072970, 9585406, 16943420]; NFATC2 [PMID 16943420].
PRKCZ controls transport of NFATC1, NFATC2, NFATC3 [PMID 12021260].
Each of CREBBP, EP300, MEF2D, NFATC2 controls expression of NR4A1 [PMID 10944115].
Found in complexes with one another: BAD, CALM1, SFN [PMID 17604717].
Found in complexes with one another: CABIN1, CALM1, CAMK4, MEF2D [PMID 15902271].
Found in complexes with one another: CABIN1, CALM1, CAMK4, YWHAQ [PMID 15902271].
Found in complexes with one another: BAD, CALM1, YWHAB [PMID 17604717].
Found in complexes with one another: BAD, CALM1, YWHAE [PMID 17604717].
Found in complexes with one another: BAD, CALM1, YWHAG [PMID 17604717].
Found in complexes with one another: BAD, CALM1, YWHAH [PMID 17604717].
Found in complexes with one another: BAD, CALM1, YWHAZ [PMID 17604717].
Found in complexes with one another: CALM1, FKBP8 [PMID 15990872, 17379601].
Found in complexes with one another: BAD, CALM2, SFN.
Found in complexes with one another: CABIN1, CALM2, CAMK4, MEF2D [PMID 15902271].
Found in complexes with one another: BAD, CALM2, YWHAQ [PMID 15902271, 15996891, 17604717].
Found in complexes with one another: CALM2, YWHAB.
Found in complexes with one another: CALM2, YWHAE.
Found in complexes with one another: CALM2, YWHAG.
Found in complexes with one another: CALM2, YWHAH.
Found in complexes with one another: CALM2, YWHAZ.
Found in complexes with one another: CALM2, FKBP8 [PMID 15990872, 17379601].
Found in complexes with one another: BAD, CALM3, SFN.
Found in complexes with one another: CABIN1, CALM3, CAMK4, MEF2D [PMID 15902271].
Found in complexes with one another: CALM3, YWHAQ [PMID 15902271].
Found in complexes with one another: CALM3, YWHAB.
Found in complexes with one another: CALM3, YWHAE.
Found in complexes with one another: CALM3, YWHAG.
Found in complexes with one another: CALM3, YWHAH.
Found in complexes with one another: CALM3, YWHAZ.
Found in complexes with one another: CALM3, FKBP8 [PMID 15990872, 17379601].
Found in complexes with one another: BAD, BCL2L1 [PMID 14634621, 14681455].
Found in complexes with one another: NFATC1, YWHAQ.
Found in complexes with one another: NFATC2, YWHAQ.
Found in complexes with one another: NFATC3, YWHAQ.
Found in complexes with one another: CABIN1, CREBBP, MEF2D.
Found in complexes with one another: CABIN1, EP300, MEF2D.
Found in complexes with one another: CREBBP, MEF2D, NFATC2.
Found in complexes with one another: EP300, NFATC2.
Found in complexes with one another: CSNK1A1, NFATC2.
Found in complexes with one another: BCL2, FKBP8 [PMID 15990872].
Found in complexes with one another: MAPK14, NFATC1.
Found in complexes with one another: MAPK3, NFATC1.
Found in complexes with one another: MAPK8, NFATC1.
Found in complexes with one another: CSNK1A1, NFATC3.
Found in complexes with one another: MAPK9, NFATC3.
Found in complexes with one another: BAX, BCL2.
Found in complexes with one another: NUP214, RAN, XPO1 [PMID 10209022, 10786834].
Found in complexes with one another: AKAP5, PRKACA.
Found in complexes with one another: KPNA2, KPNB1 [PMID 7627554, 9323134, 10353244, 14681455, 26173234].